Relations of Homo sapiens OPRL1 in Comparative Toxicogenomics Database, through Pathway Commons
Gene-to-gene relations here were derived automatically, often by joining two papers through a shared chemical. They need not mean that one gene acts on the other.

OPRL1 has its expression controlled by ESR2 [PMID 20404318].
OPRL1 is affected by 17beta-estradiol [PMID 20404318, 31614463]; 2-methylcholine [PMID 21179406]; 2-palmitoylglycerol [PMID 37199045]; 5-aza-2'-deoxycytidine [PMID 23300844]; AM-251 [PMID 21603976]; Delta(9)-tetrahydrocannabinol [PMID 21603976, 29408467]; S-(1,2-dichlorovinyl)-L-cysteine [PMID 35811015]; aflatoxin B1 [PMID 30157460]; benzo[a]pyrene [PMID 27901495, 30157460]; bisphenol A [PMID 31601247]; buprenorphine; cisplatin [PMID 23300844, 27392435]; endocannabinoid [PMID 30102254]; lipopolysaccharide [PMID 35811015]; nociceptin; silicon dioxide [PMID 25895662]; tebuconazole [PMID 30458266]; triclosan [PMID 30510588]; valproic acid [PMID 29154799].